Glycogen degradation in Pectobacterium atrosepticum (strain SCRI 1043 / ATCC BAA-672) (Erwinia carotovora subsp. atroseptica)

Class: Glycan degradation

Member: Glycogen debranching enzyme, gene glgX (ECA4150), UniProt Q6CZK1, EC 3.2.1.196
  Hydrolysis of (1->6)-alpha-D-glucosidic linkages to branches with degrees of polymerization of three or four glucose residues in limit dextrin.
  Function: Removes maltotriose and maltotetraose chains that are attached by 1,6-alpha-linkage to the limit dextrin main chain, generating a debranched limit dextrin.
  Evidence for the pathway: by sequence model
